# 4-Chlorophenol
KEGG compound C02124
Also called: p-Chlorophenol; Parachlorophenol

## Properties
* Formula: C6H5ClO
* Exact mass: 128.0029
* Mol weight: 128.55

## Reactions
* 4-Chlorophenol + Oxygen + NADPH + H+ <=> 4-Chlorocatechol + NADP+ + H2O (R05441, EC 1.14.13.20)
* 4-Chlorophenoxyacetate + 2-Oxoglutarate + Oxygen <=> 4-Chlorophenol + Glyoxylate + Succinate + CO2 (R05493, EC 1.14.11.-)

## Pathways
* Chlorocyclohexane and chlorobenzene degradation (map00361)
* Metabolic pathways (map01100)
* Microbial metabolism in diverse environments (map01120)
* Degradation of aromatic compounds (map01220)

## Comment
* 2-Chlorophenol
* 3-Chlorophenol
* Same as: D00149

## Cross-references
* CAS: 106-48-9
* PubChem: 5203
* PDB-CCD: 4CH[PDBj]
* NIKKAJI: J3.611K
